E3 ubiquitin-protein ligase CHFR (gene CHFR, UniProt Q96EP1, HMDBP09295, locus 12q24.33); also called Checkpoint with forkhead and RING finger domains protein, RING finger protein 196

Organism: Homo sapiens
Type: enzyme
EC: 2.3.2.27
Location: Nucleus; PML body
General function: Involved in protein binding
Specific function: E3 ubiquitin-protein ligase that functions in the antephase checkpoint by actively delaying passage into mitosis in response to microtubule poisons. Acts in early prophase before chromosome condensation, when the centrosome move apart from each other along the periphery of the nucleus. Probably involved in signaling the presence of mitotic stress caused by microtubule poisons by mediating the 'Lys-48'-linked ubiquitination of target proteins, leading to their degradation by the proteasome. Promotes the ubiquitination and subsequent degradation of AURKA and PLK1. Probably acts as a tumor suppressor, possibly by mediating the polyubiquitination of HDAC1, leading to its degradation. May also promote the formation of 'Lys-63'-linked polyubiquitin chains and functions with the specific ubiquitin-conjugating UBC13-MMS2 (UBE2N-UBE2V2) heterodimer. Substrates that are polyubiquitinated at 'Lys-63' are usually not targeted for degradation, but are rather involved in signaling cellular stress
Domains: FHA (PF00498)

Associated metabolites
Adenosine monophosphate; Pyrophosphate; Adenosine triphosphate; Phosphate

Gene Ontology
Function: cation binding; protein binding; ion binding; metal ion binding; binding; transition metal ion binding; zinc ion binding

References
PMID 14702039, PMID 15489334, PMID 16541075, PMID 17974005, PMID 14562038, PMID 18172500, PMID 19182791, PMID 10935642, PMID 11807090, PMID 11912157, PMID 11948416, PMID 12538348, PMID 12810945, PMID 14695171, PMID 14638868, PMID 14694445, PMID 15467728, PMID 18335050, PMID 12121644, PMID 14612512